Participants:
- (9Z,12Z)-octadecadienoate [linoleate]: CHEBI:30245; formula C18H31O2, charge -1; SMILES CCCCC/C=C\C/C=C\CCCCCCCC(=O)[O-]
- reduced [NADPH--hemoprotein reductase]: GENERIC:11964; reactive part FMNH2 (CHEBI:57618)
- O2 [dioxygen]: CHEBI:15379; formula O2, charge 0; SMILES O=O
- (9R)-hydroxy-(10E,12Z)-octadecadienoate [9(R)-HODE(1−)]: CHEBI:77895; formula C18H31O3, charge -1; SMILES CCCCC/C=C\C=C\[C@H](O)CCCCCCCC(=O)[O-]
- oxidized [NADPH--hemoprotein reductase]: GENERIC:11965; reactive part FMN (CHEBI:58210)
- H2O [water]: CHEBI:15377; formula H2O, charge 0; SMILES O
- H(+) [hydron]: CHEBI:15378; formula H, charge 1; SMILES [H+]
Reaction SMILES (left to right): CCCCC/C=C\C/C=C\CCCCCCCC(=O)[O-].CC1=C(C)C=C2C(=C1)NC1=C(NC(=O)NC1=O)N2C[C@H](O)[C@H](O)[C@H](O)COP(=O)([O-])[O-].O=O>>CCCCC/C=C\C=C\[C@H](O)CCCCCCCC(=O)[O-].CC1=C(C)C=C2C(=C1)/N=C1/C(=O)[N-]C(=O)N=C1N2C[C@H](O)[C@H](O)[C@H](O)COP(=O)([O-])[O-].[H]O[H].[H+]
Status: approved, chemically balanced.

Enzymes curated in Swiss-Prot (1 proteins, 1 organisms):
- Homo sapiens (Human): CYP2C9, Cytochrome P450 2C9 (P11712; physiological direction left-to-right; experimental; PMID:9866708)

Literature: PMID:9866708

These participants make up RHEA:52504: (9Z,12Z)-octadecadienoate + reduced [NADPH--hemoprotein reductase] + O2 = (9R)-hydroxy-(10E,12Z)-octadecadienoate + oxidized [NADPH--hemoprotein reductase] + H2O + H(+)
